Possible Homo sapiens genes, matched automatically to the figure's text: IRS1, PTEN, SRC, TSC2, TSC1, RHEB, FOXO1, GSK3B

Caption: AKT-mammalian target of rapapmycin (mTOR) signalling pathway. The mTOR forms two structurally and functionally distinct complexes mTORC1 and mTORC2. Activity of mTORC1 is critically controlled by a small GTPase, Rheb, whose activity is inhibited by a GTPase-activating protein, tuberous sclerosis protein 2 (TSC2) in complex with TSC1. Many accessory molecules as well as growth factors signal via the PI3K–AKT. AKT can further promote mTORC1 activity independent of TSC1/2 by phosphorylating PRAS40, a negative regulator of mTORC1 activity. Further mTORC1 can be activated via the WNT pathway, in a signalling cascade involving glycogen synthase kinase 3 (GSK3).
Paper: Kinase AKT controls innate immune cell development and function. Yan Zhang, et al. Immunology. 2013 Oct;140(2):143-152. PMC3784161, F1
Pathway figure: AKT-mammalian target of rapapmycin (mTOR) signalling pathway
